Module: C19-Steroid hormone biosynthesis, pregnenolone => testosterone => dihydrotestosterone
KEGG module M00976
Class: Pathway modules > Lipid metabolism > Sterol biosynthesis

Reaction steps
1. Pregnenolone => 17alpha-Hydroxypregnenolone. Pregnenolone + [Reduced NADPH---hemoprotein reductase] + Oxygen <=> 17alpha-Hydroxypregnenolone + [Oxidized NADPH---hemoprotein reductase] + H2O (R03783, EC 1.14.14.19); catalysed by steroid 17alpha-monooxygenase / 17alpha-hydroxyprogesterone deacetylase (CYP17A, K00512). Genes: human CYP17A1.
2. 17alpha-Hydroxypregnenolone => Dehydroepiandrosterone. 17alpha-Hydroxypregnenolone + [Reduced NADPH---hemoprotein reductase] + Oxygen <=> Dehydroepiandrosterone + Acetate + [Oxidized NADPH---hemoprotein reductase] + H2O (R08517, EC 1.14.14.32); catalysed by steroid 17alpha-monooxygenase / 17alpha-hydroxyprogesterone deacetylase (CYP17A, K00512). Genes: human CYP17A1.
3. Dehydroepiandrosterone => Androstenedione. Dehydroepiandrosterone + NAD+ <=> Androstenedione + NADH + H+ (R01837, EC 1.1.1.145, 5.3.3.1); catalysed by 3beta-hydroxy-Delta5-steroid dehydrogenase / steroid Delta-isomerase (HSD3B, K00070). Genes: human HSD3B1, HSD3B2.
4. Androstenedione => Testosterone. Testosterone + NAD+ <=> Androstenedione + NADH + H+ (R01836, EC 1.1.1.239, 1.1.1.51); catalysed by aldo-keto reductase family 1 member C3 (AKR1C3, K04119), 17beta-estradiol 17-dehydrogenase / 3alpha(17beta)-hydroxysteroid dehydrogenase (NAD+) (HSD17B2, K13368), 17beta-estradiol 17-dehydrogenase / all-trans-retinol dehydrogenase (NAD+) / 3alpha(17beta)-hydroxysteroid dehydrogenase (NAD+) (HSD17B6, K13369), 17beta-estradiol 17-dehydrogenase / 3alpha(17beta)-hydroxysteroid dehydrogenase (NAD+) / 3-oxoacyl-[acyl-carrier protein] reductase alpha subunit (HSD17B8, K13370). Genes: human AKR1C8, AKR1C3, HSD17B2, HSD17B6, HSD17B8. Alternatively: Testosterone + NADP+ <=> Androstenedione + NADPH + H+ (R01838, EC 1.1.1.51, 1.1.1.64); catalysed by aldo-keto reductase family 1 member C3 (AKR1C3, K04119), testosterone 17beta-dehydrogenase (NADP+) (HSD17B3, K10207). Genes: human AKR1C8, AKR1C3, HSD17B3.
5. Testosterone => Dihydrotestosterone. Dihydrotestosterone + NADP+ <=> Testosterone + NADPH + H+ (R02497, EC 1.3.1.22); catalysed by 3-oxo-5-alpha-steroid 4-dehydrogenase 1 (SRD5A1, K12343), 3-oxo-5-alpha-steroid 4-dehydrogenase 2 (SRD5A2, K12344), 3-oxo-5-alpha-steroid 4-dehydrogenase 3 / polyprenol reductase (SRD5A3, K12345). Genes: human SRD5A1, SRD5A2, SRD5A3; budding yeast DFG10; Arabidopsis AT1G72590, AT2G16530.

Required orthologs, block by block
1. steroid 17alpha-monooxygenase / 17alpha-hydroxyprogesterone deacetylase (CYP17A, K00512)
2. 3beta-hydroxy-Delta5-steroid dehydrogenase / steroid Delta-isomerase (HSD3B, K00070)
3. aldo-keto reductase family 1 member C3 (AKR1C3, K04119) or testosterone 17beta-dehydrogenase (NADP+) (HSD17B3, K10207) or 17beta-estradiol 17-dehydrogenase / 3alpha(17beta)-hydroxysteroid dehydrogenase (NAD+) (HSD17B2, K13368) or 17beta-estradiol 17-dehydrogenase / all-trans-retinol dehydrogenase (NAD+) / 3alpha(17beta)-hydroxysteroid dehydrogenase (NAD+) (HSD17B6, K13369) or 17beta-estradiol 17-dehydrogenase / 3alpha(17beta)-hydroxysteroid dehydrogenase (NAD+) / 3-oxoacyl-[acyl-carrier protein] reductase alpha subunit (HSD17B8, K13370)
4. 3-oxo-5-alpha-steroid 4-dehydrogenase 1 (SRD5A1, K12343) or 3-oxo-5-alpha-steroid 4-dehydrogenase 2 (SRD5A2, K12344) or 3-oxo-5-alpha-steroid 4-dehydrogenase 3 / polyprenol reductase (SRD5A3, K12345)

Logical definition
K00512 K00070 (K04119,K10207,K13368,K13369,K13370) (K12343,K12344,K12345)

Organisms with the complete set
- 535 genomes: Animals 519, Other 16
- Including Homo sapiens (human), Mus musculus (house mouse)

Pathways
- Steroid hormone biosynthesis (map00140)
- Metabolic pathways (map01100)

References
- Miller WL and Auchus RJ. The "backdoor pathway" of androgen synthesis in human male sexual development. PLoS Biol 17:e3000198 (2019) doi:10.1371/journal.pbio.3000198
